Reaction: GDP (MNXM1103285) + Type IIIH glycolipid (MNXM728049) = GDP-L-fucose (MNXM1106004) + Gal-TypeIIA glycolipid (MNXM9276)
Not balanced or not checked.
Compounds:
- GDP (MNXM1103285; chebi:58189), C10H12N5O11P2, charge -3, SMILES NC1=NC2=C(N=CN2[C@@H]2O[C@H](COP(=O)([O-])OP(=O)([O-])[O-])[C@@H](O)[C@H]2O)C(=O)N1
- Type IIIH glycolipid (MNXM728049; seedM:cpd21546)
- GDP-L-fucose (MNXM1106004; seedM:cpd00272), C16H23N5O15P2, charge -2, SMILES C[C@@H]1O[C@@H](OP(=O)([O-])OP(=O)([O-])OC[C@H]2O[C@@H](N3C=NC4=C3N=C(N)NC4=O)[C@H](O)[C@@H]2O)[C@@H](O)[C@H](O)[C@@H]1O
- Gal-TypeIIA glycolipid (MNXM9276; keggG:G00057)

The same reaction in each source database:
- ModelSEED: GDP-L-fucose + G00057 = GDP + Type IIIH glycolipid

Names: galactoside 2-alpha-L-fucosyltransferase / xyloglucan alpha-(1,2)-fucosyltransferase (FUT1) (FT1); R_R06031_c; type 1 galactoside alpha-(1,2)-fucosyltransferase
EC numbers: 2.4.1.69 (type 1 galactoside alpha-(1,2)-fucosyltransferase)
Source identifiers: ModelSEED rxn31295
MetaNetX MNXR179731
